Organism: Staphylococcus haemolyticus JCSC1435
Source: RegPrecise 3
Regulator type: RNA regulatory element
Size: 2 genes in 1 operons
Method: comparative genomics reconstruction; positions are relative to the first gene's start codon

Regulated operons:
- hisS-aspS. Element: TGAAAGTATAAATGA... at -291 (score 58.1). Genes: hisS (SH1290): Histidyl-tRNA synthetase (EC 6.1.1.21); aspS (SH1291): Aspartyl-tRNA synthetase (EC 6.1.1.12).

Regulon: T-box(Asn) regulon
Biological process: Amino acid metabolism
Effector: Asn-tRNA
Regulator family: RF00230
Regulog: T-box(Asn) - Staphylococcaceae
